Organism: Arabidopsis thaliana
Source: PlantGSEA

Genes (70):
AAC1 AAC2 ABCB11 ABCB14 ABCB15 ABCG33 ACBP3 ACT1 ADK1 ADK2 AT1G07920 AT1G33270 AT1G72730 AT2G42170 AT3G04840 AT4G21650 AT5G08670 ATCAD4 ATMS1 ATP5 BIP1 c-NAD-MDH1 CAT3 CIB1 CLO4
CRY2 CSD1 CSD2 CYCA2;4 DRT112 EDA9 ER-ANT1 EXO70G2 FBA4 GAD2 GAPC1 GAPC2 GSTF9 HMA2 HMA4 HOG1 IRX12 LOS1 MLO11 mMDH1 MS2 MUM4 NDT2 NF-YB10 NIP6;1
NOXY2 PCAP1 PGK1 Prx37 PSBP-1 QQS RBCS1A RBCS1B RBCS3B SAHH2 SAM-2 SAM1 SHM4 TCP-1 TGG2 TUA4 TUA5 TUB1 UBQ13 VHA-A

Set: VASCULAR_BUNDLE
PO:0005020 vascular bundle
Collection: other
